MNXR205955: reaction in the MetaNetX namespace

Reaction: Levanbiose (MNXM12101) [side 1] = Levanbiose (MNXM12101) [side 2]
Mass and charge balanced. Transport between compartments.
Compounds:
- Levanbiose (MNXM12101; chebi:6435), C12H22O11, charge 0, SMILES OC[C@H]1O[C@@](CO)(OC[C@H]2O[C@](O)(CO)[C@@H](O)[C@@H]2O)[C@@H](O)[C@@H]1O

The same reaction in each source database:
- VMH LEVANBtex: Levanbiose [extracellular] => Levanbiose [periplasm]
